Curated lipid reactions of one Caenorhabditis elegans enzyme (SwissLipids):

1. cholest-4-en-3-one + 3 O2 + 3 reduced [NADPH--hemoprotein reductase] => (25S)-3-oxocholest-4-en-26-oate + 4 H+ + 4 H2O + 3 oxidized [NADPH--hemoprotein reductase] (RHEA:66625)
2. 5a-cholest-7-en-3-one + 3 O2 + 3 reduced [NADPH--hemoprotein reductase] => (25S)-D7-dafachronate + 4 H+ + 4 H2O + 3 oxidized [NADPH--hemoprotein reductase] (RHEA:66621)

Together, these records describe daf-9 (3-ketosteroid oxygenase, H2KYS3), Caenorhabditis elegans.